Participants:
- 3-chlorosalicylate: CHEBI:231640; formula C7H4ClO3, charge -1; SMILES O=C([O-])c1cccc(Cl)c1O
- NADH [NADH(2−)]: CHEBI:57945; formula C21H27N7O14P2, charge -2; SMILES NC(=O)C1=CN([C@@H]2O[C@H](COP(=O)([O-])OP(=O)([O-])OC[C@H]3O[C@@H](n4cnc5c(N)ncnc54)[C@H](O)[C@@H]3O)[C@@H](O)[C@H]2O)C=CC1
- O2 [dioxygen]: CHEBI:15379; formula O2, charge 0; SMILES O=O
- 2 x H(+) [hydron]: CHEBI:15378; formula H, charge 1; SMILES [H+]
- 3-chlorocatechol: CHEBI:27715; formula C6H5ClO2, charge 0; SMILES Oc1cccc(Cl)c1O
- CO2 [carbon dioxide]: CHEBI:16526; formula CO2, charge 0; SMILES O=C=O
- NAD(+) [NAD(1−)]: CHEBI:57540; formula C21H26N7O14P2, charge -1; SMILES NC(=O)c1ccc[n+]([C@@H]2O[C@H](COP(=O)([O-])OP(=O)([O-])OC[C@H]3O[C@@H](n4cnc5c(N)ncnc54)[C@H](O)[C@@H]3O)[C@@H](O)[C@H]2O)c1
- H2O [water]: CHEBI:15377; formula H2O, charge 0; SMILES O
Reaction SMILES (left to right): O=C([O-])C1=CC=CC(Cl)=C1O.NC(=O)C1=CN([C@@H]2O[C@H](COP(=O)([O-])OP(=O)([O-])OC[C@H]3O[C@@H](N4C=NC5=C4N=CN=C5N)[C@H](O)[C@@H]3O)[C@@H](O)[C@H]2O)C=CC1.O=O.[H+].[H+]>>OC1=CC=CC(Cl)=C1O.O=C=O.NC(=O)C1=CC=C[N+]([C@@H]2O[C@H](COP(=O)([O-])OP(=O)([O-])OC[C@H]3O[C@@H](N4C=NC5=C4N=CN=C5N)[C@H](O)[C@@H]3O)[C@@H](O)[C@H]2O)=C1.[H]O[H]
Status: approved, chemically balanced.

Literature: PMID:17172348

These participants make up RHEA:80711: 3-chlorosalicylate + NADH + O2 + 2 H(+) = 3-chlorocatechol + CO2 + NAD(+) + H2O
